miR-155 modulates TLR4 signaling pathway in sepsis
MicroRNA-155: Regulation of Immune Cells in Sepsis. Ming Chen, et al. Mediators Inflamm. 2021;2021:8874854. PMC7810547, F2

Possible Homo sapiens genes, matched automatically to the figure's text: TLR4, MYD88, TRAF6, IRAK1, SOCS1, MIR155
